Organism: Pseudomonas aeruginosa PAO1
Location: Outer Membrane Vesicle
General function: translation
Specific function: structural constituent of ribosome, 5S rRNA binding

## Gene Ontology
Component: ribosome
Function: structural constituent of ribosome; 5S rRNA binding
Process: translation

Protein: probable ribosomal protein L25 (PA4671); also called rplY